Curated chemical-gene interactions, Comparative Toxicogenomics Database
Organism: Periplaneta americana

Interactions in context:
- the compound affects the reaction [OAMB protein affects the abundance of Cyclic AMP] (PMID 15986384)
- the compound inhibits the reaction [OAMB protein binds to Yohimbine] (PMID 15986384)
- the compound promotes the reaction [OAMB protein results in increased transport of Calcium] (PMID 15986384)

Compound: cinnamyl alcohol (MeSH C020722)
